Reaction: C101 Medium chain length aliphatic Polyhydroxyalkanote [side 1] = C101 Medium chain length aliphatic Polyhydroxyalkanote [side 2]
Mass and charge balanced. Transport between compartments.

The same reaction in each source database:
- BiGG: C101 Medium chain length aliphatic Polyhydroxyalkanote [model boundary] = C101 Medium chain length aliphatic Polyhydroxyalkanote [cytosol]

Names: C101PHA demand

Source identifiers: BiGG DM_C101PAH_c
MetaNetX MNXR155866
